MFAP1 (Homo sapiens): relations recorded in PhosphoSitePlus

MFAP1 has its phosphorylation controlled by CDC7 [PMID 15302935, 16565220, 17081983, 18220336, 18318008, 18452278 and 48 more].